ModelSEED biochemistry: EC 2.9.1

7 reactions.

selenophosphate:O-phospho-L-seryl-tRNA(Sec) selenium transferase (rxn11752): H+ + Selenophosphate + O-Phosphoseryl-tRNA(Sec) <=> PPi + L-Selenocysteinyl-tRNA(Sec). EC 2.9.1.-, 2.9.1.2; KEGG R08224; also called O-phosphoseryl-tRNA(Sec) selenium transferase
L-Seryl-tRNA(Ser):selenophosphate seleniumtransferase (rxn06765): 2 H+ + Selenophosphate + L-Seryl-tRNA(Ser) <=> Phosphate + L-Selenocysteinyl-tRNA(Ser). EC 2.9.1.1
selenophosphate:L-seryl-tRNASec selenium transferase (rxn09244): Selenophosphate + L-Seryl-tRNA(Sec) <=> Phosphate + L-Selenocysteinyl-tRNA(Sec). EC 2.9.1.1; KEGG R08219; BiGG SELCYSS; Rhea 22728, 22729, 22730, 22731; also called Selenocysteine synthase; selenocysteine synthase
L-seryl-tRNASec selenium transferase (rxn17739): 2 H+ + Selenophosphate + L-seryl-SEC-tRNAs <=> Phosphate + Charged-SEC-tRNAs. EC 2.9.1.1; MetaCyc 2.9.1.1-RXN; also called L-selenocysteinyl-tRNASec synthase selenocysteine synthase; L-selenocysteinyl-tRNASel synthase; cysteinyl-tRNASec-selenium transferase; selenophosphate:L-seryl-tRNASec selenium transferase
Selenocysteine synthase (rxn35492): Selenophosphate + L-Seryl-tRNA(Sec) <=> Phosphate + L-Selenocysteinyl-tRNA(Sec). EC 2.9.1.1; KEGG R08219; BiGG SELCYSS; Rhea 22728, 22729, 22730, 22731; also called selenophosphate:L-seryl-tRNASec selenium transferase; obsolete duplicate of rxn09244
SLA/LP (rxn20824): 2 H+ + Selenophosphate + O-phospho-L-seryl-tRNASecs <=> PPi + Charged-SEC-tRNAs. EC 2.9.1.2; MetaCyc RXN-10039; also called MMPSepSecS; O-phospho-L-seryl-tRNA:L-selenocysteinyl-tRNA synthase; O-phospho-L-seryl-tRNASec:L-selenocysteinyl-tRNA synthase; O-phosphoseryl-tRNA:selenocysteinyl-tRNA synthase
unnamed reaction (rxn44103): H2O + H+ + Selenophosphate + O-phospho-L-seryl-tRNASecs <=> 2 Phosphate + Charged-SEC-tRNAs. EC 2.9.1.2; MetaCyc RXN-10039